CGP 20712A
organism not stated, Comparative Toxicogenomics Database, MeSH C049763

Interactions in context:
- CGP 20712A binds to and results in decreased activity of ADRB1 protein (PMID 10577992, 11804996, 12738230)
- CGP 20712A binds to and results in decreased activity of ADRB2 protein (PMID 12877941, 17196553)

Effects on cell and tissue processes:
- CGP 20712A inhibits the reaction [Octopamine results in increased lipid catabolic process], in Adipocytes, White (PMID 10344530)
